butyrate kinase
Rhea reaction RHEA:13585

Enzyme classification: EC 2.7.2.7, butyrate kinase
Equation: butanoate + ATP = butanoyl phosphate + ADP
Left side:
- butanoate [butyrate]: CHEBI:17968; formula C4H7O2, charge -1; SMILES CCCC(=O)[O-]
- ATP [ATP(4−)]: CHEBI:30616; formula C10H12N5O13P3, charge -4; SMILES Nc1ncnc2c1ncn2[C@@H]1O[C@H](COP(=O)([O-])OP(=O)([O-])OP(=O)([O-])[O-])[C@@H](O)[C@H]1O
Right side:
- butanoyl phosphate [butanoyl phosphate(2−)]: CHEBI:58079; formula C4H7O5P, charge -2; SMILES CCCC(=O)OP(=O)([O-])[O-]
- ADP [ADP(3−)]: CHEBI:456216; formula C10H12N5O10P2, charge -3; SMILES Nc1ncnc2c1ncn2[C@@H]1O[C@H](COP(=O)([O-])OP(=O)([O-])[O-])[C@@H](O)[C@H]1O
Reaction SMILES (left to right): CCCC(=O)[O-].NC1=NC=NC2=C1N=CN2[C@@H]1O[C@H](COP(=O)([O-])OP(=O)([O-])OP(=O)([O-])[O-])[C@@H](O)[C@H]1O>>CCCC(=O)OP(=O)([O-])[O-].NC1=NC=NC2=C1N=CN2[C@@H]1O[C@H](COP(=O)([O-])OP(=O)([O-])[O-])[C@@H](O)[C@H]1O
Status: approved, chemically balanced.
Gene Ontology function: GO:0047761 butyrate kinase activity
Cross-references: MetaCyc BUTYRATE-KINASE-RXN; KEGG R01688
Specific form of: a fatty acid + ATP = a fatty acyl phosphate + ADP (RHEA:60168)

Enzymes curated in Swiss-Prot (48 proteins, 45 organisms):
- Bacillus anthracis: buk, Probable butyrate kinase (Q81M67; by sequence model)
- Bacillus anthracis (strain A0248): buk, Probable butyrate kinase (C3P7U3; by sequence model)
- Bacillus anthracis (strain CDC 684 / NRRL 3495): buk, Probable butyrate kinase (C3LJT8; by sequence model)
- Bacillus cereus (strain 03BB102): buk, Probable butyrate kinase (C1ERN7; by sequence model)
- Bacillus cereus (strain AH187): buk, Probable butyrate kinase (B7HNS7; by sequence model)
- Bacillus cereus (strain AH820): buk, Probable butyrate kinase (B7JM15; by sequence model)
- Bacillus cereus (strain ATCC 10987 / NRS 248): buk, Probable butyrate kinase (Q731D0; by sequence model)
- Bacillus cereus (strain ATCC 14579 / DSM 31 / CCUG 7414 / JCM 2152 / NBRC 15305 / NCIMB 9373 / NCTC 2599 / NRRL B-3711): buk, Probable butyrate kinase (Q818T1; by sequence model)
- Bacillus cereus (strain B4264): buk, Probable butyrate kinase (B7HB35; by sequence model)
- Bacillus cereus (strain G9842): buk, Probable butyrate kinase (B7IXF5; by sequence model)
- Bacillus cereus (strain Q1): buk, Probable butyrate kinase (B9IXF8; by sequence model)
- Bacillus cereus (strain ZK / E33L): buk, Probable butyrate kinase (Q635C1; by sequence model)
- Bacillus cytotoxicus (strain DSM 22905 / CIP 110041 / 391-98 / NVH 391-98): buk, Probable butyrate kinase (A7GSI3; by sequence model)
- Bacillus mycoides (strain KBAB4) (Bacillus weihenstephanensis): buk, Probable butyrate kinase (A9VGB0; by sequence model)
- Bacillus subtilis (strain 168): buk, Probable butyrate kinase (P54532; by sequence model)
- Bacillus thuringiensis subsp. konkukian (strain 97-27): buk, Probable butyrate kinase (Q6HE00; by sequence model)
- Bacteroides thetaiotaomicron (strain ATCC 29148 / DSM 2079 / JCM 5827 / CCUG 10774 / NCTC 10582 / VPI-5482 / E50): buk, Probable butyrate kinase (Q8A4P5; by sequence model)
- Caldanaerobacter subterraneus subsp. tengcongensis (strain DSM 15242 / JCM 11007 / NBRC 100824 / MB4) (Thermoanaerobacter tengcongensis): buk2, Probable butyrate kinase 2 (Q8R828; by sequence model); buk1, Probable butyrate kinase 1 (Q8R832; by sequence model)
- Clostridium acetobutylicum (strain ATCC 824 / DSM 792 / JCM 1419 / IAM 19013 / LMG 5710 / NBRC 13948 / NRRL B-527 / VKM B-1787 / 2291 / W): buk1, Butyrate kinase 1 (Q45829); buk2, Butyrate kinase 2 (Q97II1)
- Clostridium beijerinckii (strain ATCC 51743 / NCIMB 8052) (Clostridium acetobutylicum): buk, Butyrate kinase (Q05619)
- Clostridium botulinum (strain Alaska E43 / Type E3): buk, Probable butyrate kinase (B2UYH0; by sequence model)
- Clostridium botulinum (strain Eklund 17B / Type B): buk, Probable butyrate kinase (B2TIN4; by sequence model)
- Clostridium pasteurianum: buk, Butyrate kinase (P81337)
- Clostridium perfringens (strain 13 / Type A): buk, Butyrate kinase (P0C2D8)
- Clostridium perfringens (strain ATCC 13124 / DSM 756 / JCM 1290 / NCIMB 6125 / NCTC 8237 / Type A): buk, Butyrate kinase (Q0TMV4)
- Clostridium perfringens (strain SM101 / Type A): buk, Probable butyrate kinase (Q0SQK0; by sequence model)
- Clostridium tetani (strain Massachusetts / E88): buk, Butyrate kinase (Q890U0; by sequence model)
- Coprothermobacter proteolyticus (strain ATCC 35245 / DSM 5265 / OCM 4 / BT): buk, Probable butyrate kinase (B5Y8N2; by sequence model)
- Deinococcus radiodurans (strain ATCC 13939 / DSM 20539 / JCM 16871 / CCUG 27074 / LMG 4051 / NBRC 15346 / NCIMB 9279 / VKM B-1422 / R1): buk, Probable butyrate kinase (Q9RVA9; by sequence model)
- Elusimicrobium minutum (strain Pei191): buk, Probable butyrate kinase (B2KEH0; by sequence model)
- Enterococcus faecalis (strain ATCC 700802 / V583): buk, Probable butyrate kinase (Q9RPS7; by sequence model)
- Exiguobacterium artemiae (strain DSM 17290 / CCUG 55495 / CIP 109462 / JCM 13490 / 255-15) (Exiguobacterium sibiricum): buk, Probable butyrate kinase (B1YLR4; by sequence model)
- Geobacillus stearothermophilus (Bacillus stearothermophilus): buk, Probable butyrate kinase (P54621)
- Listeria innocua serovar 6a (strain ATCC BAA-680 / CLIP 11262): buk, Probable butyrate kinase (Q92BY5; by sequence model)
- Listeria monocytogenes serotype 4a (strain HCC23): buk, Probable butyrate kinase (B8DFV8; by sequence model)
- Listeria monocytogenes serotype 4b (strain CLIP80459): buk, Probable butyrate kinase (C1L2S6; by sequence model)
- Listeria monocytogenes serotype 4b (strain F2365): buk, Probable butyrate kinase (Q71ZV2; by sequence model)
- Listeria monocytogenes serovar 1/2a (strain ATCC BAA-679 / EGD-e): buk, Probable butyrate kinase (Q8Y7B6; by sequence model)
- Listeria welshimeri serovar 6b (strain ATCC 35897 / DSM 20650 / CCUG 15529 / CIP 8149 / NCTC 11857 / SLCC 5334 / V8): buk, Probable butyrate kinase (A0AIH1; by sequence model)
- Maridesulfovibrio salexigens (strain ATCC 14822 / DSM 2638 / NCIMB 8403 / VKM B-1763) (Desulfovibrio salexigens): buk, Probable butyrate kinase (C6BVJ0; by sequence model)
- Oceanobacillus iheyensis (strain DSM 14371 / CIP 107618 / JCM 11309 / KCTC 3954 / HTE831): buk, Probable butyrate kinase (Q8CXE5; by sequence model)
- Oleidesulfovibrio alaskensis (strain ATCC BAA-1058 / DSM 17464 / G20) (Desulfovibrio alaskensis): buk, Probable butyrate kinase (Q30WM4; by sequence model)
- Phocaeicola vulgatus (strain ATCC 8482 / DSM 1447 / JCM 5826 / CCUG 4940 / NBRC 14291 / NCTC 11154) (Bacteroides vulgatus): buk, Probable butyrate kinase (A6KZZ5; by sequence model)
- Thermotoga maritima (strain ATCC 43589 / DSM 3109 / JCM 10099 / NBRC 100826 / MSB8): buk1, Probable butyrate kinase 1 (Q9X276; by sequence model); buk2, Probable butyrate kinase 2 (Q9X278; by sequence model)
- Thermotoga petrophila (strain ATCC BAA-488 / DSM 13995 / JCM 10881 / RKU-1): buk, Probable butyrate kinase (A5ILI6; by sequence model)

Literature: PMID:3027059, PMID:27320015, PMID:27940001, PMID:13923331
